Mdm2: innate immunity interactions
Curated in InnateDB. Organism: Mus musculus.

- Ep300 interacts with Mdm2 (physical association). coimmunoprecipitation, fibroblast, embryonic fibroblast cell line, PMID 11715018
- Mdm2 interacts with Cdkn2a (physical association). coimmunoprecipitation, PMID 12167164; coimmunoprecipitation, PMID 9529248; coimmunoprecipitation, PMID 9653180; coimmunoprecipitation, PMID 10713175; coimmunoprecipitation, embryonic fibroblast cell line, PMID 11715018; affinity chromatography technology, PMID 15485902; affinity chromatography technology, PMID 23580573; affinity chromatography technology, PMID 10713175
- Mdm2 interacts with Irf8 (transcriptional regulation; Irf8 dna, Mdm2 dna). chromatin immunoprecipitation assays, B cell, follicular lymphoma cell, PMID 19648273
- Mdm2 interacts with Trp53 (physical association). coimmunoprecipitation, PMID 9653180; anti bait coimmunoprecipitation, PMID 18359851; coimmunoprecipitation, fibroblast, embryonic fibroblast cell line, PMID 11715018; anti bait coimmunoprecipitation, PMID 18695251; affinity chromatography technology, PMID 18566590; affinity chromatography technology, PMID 17936560; affinity chromatography technology, PMID 22216266; affinity chromatography technology, PMID 17086174; affinity chromatography technology, PMID 18309296; affinity chromatography technology, PMID 20697359; anti bait coimmunoprecipitation, Embryonic fibroblast, PMID 17157790; anti bait coimmunoprecipitation, Embryonic fibroblast, PMID 17936560; affinity chromatography technology, PMID 23580573; affinity chromatography technology, PMID 21738215; affinity chromatography technology, PMID 10706102; affinity chromatography technology, PMID 20818388; affinity chromatography technology, PMID 22666487; affinity chromatography technology, PMID 10205143; affinity chromatography technology, PMID 22805162; anti bait coimmunoprecipitation, PMID 25117711; anti bait coimmunoprecipitation, PMID 21857681; tandem affinity purification, PMID 19556538
- Trp53 interacts with Mdm2 (physical association; Mdm2 dna). unspecified method, PMID 8319905; chromatin immunoprecipitation assay, fibroblast, embryonic fibroblast cell line, PMID 26334721
- Usp15 interacts with Mdm2 (physical association). coimmunoprecipitation, naive T cell, spleen, PMID 24777531